EC 1.3.1.2: dihydropyrimidine dehydrogenase (NADP+) (BRENDA) (part 1 of 2)
Reaction: 5,6-dihydrouracil + NADP+ = Uracil + NADPH + H+
Class: Oxidoreductases > Acting on the CH-CH group of donors > With NAD+ or NADP+ as acceptor
Synonyms: 4,5-dihydrothymine: oxidoreductase, dehydrogenase, dihydrouracil (nicotinamide adenine dinucleotide phosphate), DHPDH, DHPDHase, DHU dehydrogenase, dihydropyrimidine dehydrogenase, dihydrothymine dehydrogenase, Dihydrouracil dehydrogenase, dihydrouracil dehydrogenase (NADP), dihydrouracil dehydrogenase (NADP+), DPD, DPYD, hydropyrimidine dehydrogenase
KEGG pathways: Drug metabolism - other enzymes; Pantothenate and CoA biosynthesis; Pyrimidine metabolism; beta-Alanine metabolism
BRENDA pathways: alanine metabolism; pyrimidine metabolism
MetaCyc pathways: thymine degradation; uracil degradation I (reductive)

Protein:
- Rattus norvegicus, Homo sapiens, Bos taurus, Mus musculus, Sus scrofa, Cupriavidus necator, Ovis aries [Traut 1984, Hallock 1976, Haaz 1996, Milano 1994, Fritzson 1960, Grisolia 1957, Shiotani 1981, Tuchman 1989, Klein 1990, Porter 1992, Podschun 1989, Podschun 1990, Podschun 1992, Porter 1991, Balzarini 2002, Schmitt 1996, Goudgaon 1993, Rosenbaum 1998, Lu 1993, Rosenbaum 1997, Van Kuilenburg 1997, Hagen 2000, Dobritzsch 2002, Porter 1993, Podschun 1993]
- further papers [Van Kuilenburg 2002, Schnackerz 2004, Mattison 2002, Di Paolo 2005, Mattison 2006, van Kuilenburg 2008, Serve 2010, Danielyan 2013, Liu 2014, Camadan 2016]
- biotype B, strain ATCC 17536; Pseudomonas putida [West 2001]
- extensive overview of literature data concerning inhibitors and substrates; Mus musculus [Naguib 1989]
- healthy Japanese volunteers; Homo sapiens [Ogura 2005]
- patients who underwent curative resection for lung cancer; Homo sapiens [Tsuchida 2009]
- recombinant enzyme; Sus scrofa [Van Kuilenburg 2005]
- A0A0U4C530; Vuralia turcica [Tekdal 2017]
- DPYD (Q12882); Homo sapiens [Van Kuilenburg 2005]
- DPYD (Q28943); Sus scrofa [Lohkamp 2010, Beaupre 2020, Forouzesh 2021, Beaupre 2021]

Reaction and mechanism:
- 5,6-dihydrouracil + NADP+ = uracil + NADPH + H+ (abstraction of pro-S hydrogen of NADPH and thus B-side stereospecific class dehydrogenase); Sus scrofa, Cupriavidus necator [Podschun 1992, Schmitt 1996]
- 5,6-dihydrouracil + NADP+ = uracil + NADPH + H+ (comparison of substrate and cofactor binding to wild-type and mutant enzyme); Sus scrofa [Rosenbaum 1998]
- 5,6-dihydrouracil + NADP+ = uracil + NADPH + H+ (mechanism, rate-determining half-reaction for reduction of flavin by NADPH has minor rate limitation, while the following protonation of flavin at N-1 is slow); Sus scrofa [Podschun 1993]
- 5,6-dihydrouracil + NADP+ = uracil + NADPH + H+ (nonclassical ping-pong mechanism); Sus scrofa [Podschun 1990]
- 5,6-dihydrouracil + NADP+ = uracil + NADPH + H+ (random rapid-equilibrium mechanism); Bos taurus [Porter 1993]

Natural substrates and products:
- 5,6-dihydrouracil + NADP+ -> uracil + NADPH; Mus musculus [Mattison 2002]
- 5,6-dihydrouracil + NADP+ -> uracil + NADPH (first and rate-limiting enzyme in the three-step pathway for the degradation of uracil); Homo sapiens, Rattus norvegicus, Sus scrofa, Bos taurus, Cupriavidus necator [Schnackerz 2004]
- 5,6-dihydrouracil + NADP+ -> uracil + NADPH + H+; Homo sapiens [Liu 2014]
- 5,6-dihydrouracil + NADP+ <=> uracil + NADPH; Rattus norvegicus [Fritzson 1960]
- 5,6-dihydrouracil + NADP+ => uracil + NADPH; Rattus norvegicus [Hallock 1976]
- 5-fluorouracil + NADPH + H+ -> 5-fluoro-5,6-dihydrouracil + NADP+; Homo sapiens [Haaz 1996, Milano 1994, Tuchman 1989, Van Kuilenburg 2002]
- dihydrofluorouracil + NADP+ -> 5-fluorouracil + NADPH + H+ (dihydrofluorouracil is further metabolized to 2'-fluoro-beta-alanine); Sus scrofa [Lohkamp 2010]
- dihydrofluorouracil + NADP+ -> 5-fluorouracil + NADPH + H+ (product: dihydrofluorouracil is further metabolized to 2'-fluoro-beta-alanine); Homo sapiens [Serve 2010]
- dihydrothymine + NADP+ -> thymine + NADPH + H+; Sus scrofa [Lohkamp 2010]
- dihydrouracil + NADP+ -> uracil + NADPH + H+; Sus scrofa [Lohkamp 2010]
- thymine + NADPH -> dihydrothymine + NADP+; Sus scrofa, Rattus norvegicus, Homo sapiens [Podschun 1990, Rosenbaum 1998, Lu 1993, Van Kuilenburg 2002]
- thymine + NADPH -> dihydrothymine + NADP+ (rate-limiting enzyme in catabolic detoxification of exogenous fluoropyrimidines); Homo sapiens, Bos taurus [Tuchman 1989, Porter 1991, Lu 1993]
- thymine + NADPH -> dihydrothymine + NADP+ (rate-limiting enzyme of thymidine and uridine degradation); Homo sapiens [Tuchman 1989]
- thymine + NADPH <=> dihydrothymine + NADP+; Bos taurus, Mus musculus, Homo sapiens, Rattus norvegicus [Grisolia 1957, Balzarini 2002, Van Kuilenburg 1997]
- thymine + NADPH <=> dihydrothymine + NADP+ (rate-limiting enzyme of thymidine and uridine degradation); Rattus norvegicus [Shiotani 1981]
- uracil + NADPH + H+ -> 5,6-dihydrouracil + NADP+; Homo sapiens, Ovis aries [Danielyan 2013, Camadan 2016]
- uracil + NADPH -> 5,6-dihydrouracil + NADP+; Sus scrofa, Bos taurus, Mus musculus [Podschun 1990, Porter 1991, Balzarini 2002]
- uracil + NADPH -> 5,6-dihydrouracil + NADP+ (rate limiting enzyme in pyrimidine degradation); Sus scrofa, Homo sapiens, Rattus norvegicus, Bos taurus [Rosenbaum 1998, Lu 1993, Van Kuilenburg 2002]
- uracil + NADPH -> 5,6-dihydrouracil + NADP+ (rate limiting step in catabolic breakdown of uracil to beta-alanine); Cupriavidus necator [Schmitt 1996]
- uracil + NADPH <=> 5,6-dihydrouracil + NADP+; Bos taurus, Rattus norvegicus, Homo sapiens [Grisolia 1957, Shiotani 1981, Balzarini 2002]
- uracil + NADPH <=> 5,6-dihydrouracil + NADP+ (rate limiting enzyme in pyrimidine degradation); Rattus norvegicus [Van Kuilenburg 1997]
- uracil + NADPH <=> 5,6-dihydrouracil + NADP+ (rate limiting step in catabolic breakdown of uracil to beta-alanine); Rattus norvegicus [Fritzson 1960, Van Kuilenburg 1997]

Substrates and products:
- not: orotate, cytosine; Cupriavidus necator [Schmitt 1996]
- the first FeS cluster, with unusual coordination, cannot be reduced and displays no activity when Q156 is mutated to glutamate. The active site loop comprising residues 670-683 are observed in open and closed conformational states, overview; Sus scrofa [Lohkamp 2010]
- 5,6-dihydrouracil + NADP+ -> uracil + NADPH; Rattus norvegicus, Homo sapiens, Sus scrofa, Bos taurus, Cupriavidus necator [Van Kuilenburg 1997, Schnackerz 2004]
- 5,6-dihydrouracil + NADP+ <=> uracil + NADPH; Bos taurus, Rattus norvegicus, Mus musculus, Sus scrofa [Grisolia 1957, Shiotani 1981, Naguib 1989, Hagen 2000, Porter 1993]
- 5,6-dihydrouracil + NADP+ <=> uracil + NADPH (C671A mutant only forms complex with dihydrouracil nearly without oxidizing it); Sus scrofa [Rosenbaum 1998]
- 5,6-dihydrouracil + NADP+ <=> uracil + NADPH (reversibility of the reaction only in vitro); Rattus norvegicus [Hallock 1976]
- 5-aminouracil + NADPH -> ?; Sus scrofa, Cupriavidus necator [Podschun 1989, Schmitt 1996]
- 5-bromouracil + NADPH -> 5-bromo-5,6-dihydrouracil + NADP+; Rattus norvegicus [Shiotani 1981, Klein 1990]
- 5-bromouracil + NADPH <=> 5-bromo-5,6-dihydrouracil + NADP+; Bos taurus [Grisolia 1957]
- 5-diazouracil + NADPH -> ?; Rattus norvegicus [Shiotani 1981]
- 5-fluorouracil + NADPH + H+ -> 5-fluoro-5,6-dihydrouracil + NADP+; Bos taurus, Rattus norvegicus, Mus musculus, Homo sapiens, Cupriavidus necator, Sus scrofa [Grisolia 1957, Shiotani 1981, Porter 1991, Balzarini 2002, Schmitt 1996, Lu 1993, Ogura 2005, Forouzesh 2021]
- 5-iodouracil + NADPH -> 5-iodo-5,6-dihydrouracil + NADP+; Rattus norvegicus [Shiotani 1981]
- 5-iodouracil + NADPH -> 5-iodo-5,6-dihydrouracil + NADP+ (product: alkylating and therefore in vivo inactivating product); Bos taurus [Porter 1991]
- 5-iodouracil + NADPH <=> 5-iodo-5,6-dihydrouracil + NADP+; Bos taurus [Grisolia 1957]
- 5-nitrouracil + NADPH -> ?; Rattus norvegicus [Shiotani 1981]
- dihydrofluorouracil + NADP+ -> 5-fluorouracil + NADPH + H+ (development of a detection method using 2'-fluoro-beta-alanine derivatization with o-phthalaldehyde at room temperature and mass spectrometric analysis by the liquid chromatography-mass spectrometry-electrospray ionization system, method evaluation and optimization, overview; product: dihydrofluorouracil is further metabolized to 2'-fluoro-beta-alanine); Homo sapiens [Serve 2010]
- dihydrofluorouracil + NADP+ -> 5-fluorouracil + NADPH + H+ (pyrimidine binding to this enzyme is accompanied by active site loop closure that positions a catalytically crucial cysteine 671 residue. The deprotonation of the loop residue H673 is required for active site closure, while S670 is important for substrate recognition. R235 is crucial for FAD binding; product: dihydrofluorouracil is further metabolized to 2'-fluoro-beta-alanine); Sus scrofa [Lohkamp 2010]
- dihydrothymine + NADP+ <=> thymine + NADPH; Rattus norvegicus, Bos taurus, Mus musculus, Homo sapiens, Cupriavidus necator, Sus scrofa [Hallock 1976, Grisolia 1957, Shiotani 1981, Porter 1992, Schmitt 1996, Naguib 1989, Lu 1993, Van Kuilenburg 1997]
- hydrouridylic acid + NADPH -> ? (low activity); Bos taurus [Grisolia 1957]
- thymine + NAD(P)H + H+ -> 5,6-dihydrothymine + NAD(P)+; Pseudomonas putida [West 2001]
- thymine + NADPH + H+ -> 5,6-dihydrothymine + NADP+; Homo sapiens, Sus scrofa [van Kuilenburg 2008, Beaupre 2020]
- thymine + NADPH -> dihydrothymine + NADP+; Homo sapiens, Mus musculus, Rattus norvegicus, Bos taurus, Sus scrofa [Tuchman 1989, Porter 1992, Porter 1991, Balzarini 2002, Lu 1993, Dobritzsch 2002, Podschun 1993]
- thymine + NADPH <=> dihydrothymine + NADP+; Rattus norvegicus, Mus musculus, Bos taurus [Hallock 1976, Shiotani 1981, Naguib 1989, Porter 1993]
- uracil + NAD(P)H + H+ -> 5,6-dihydrouracil + NAD(P)+; Pseudomonas putida [West 2001]
- uracil + NADPH + H+ -> 5,6-dihydrouracil + NADP+; Homo sapiens, Sus scrofa [van Kuilenburg 2008, Beaupre 2020]
- uracil + NADPH -> 5,6-dihydrouracil + NADP+; Sus scrofa, Cupriavidus necator, Mus musculus, Homo sapiens, Rattus norvegicus, Bos taurus [Podschun 1989, Podschun 1992, Schmitt 1996, Goudgaon 1993, Lu 1993, Rosenbaum 1997, Dobritzsch 2002, Podschun 1993]
- uracil + NADPH <=> 5,6-dihydrouracil + NADP+; Rattus norvegicus, Mus musculus, Sus scrofa, Bos taurus [Fritzson 1960, Naguib 1989, Rosenbaum 1998, Van Kuilenburg 1997, Hagen 2000, Porter 1993]
- uracil + NADPH <=> 5,6-dihydrouracil + NADP+ (reversibility of the reaction only in vitro); Rattus norvegicus [Hallock 1976]

Cofactors:
- FAD; Homo sapiens [Liu 2014]
- FAD (1 FAD per subunit); Sus scrofa [Schnackerz 2004]
- FAD (absolutely required, R235 is crucial for FAD binding); Sus scrofa [Lohkamp 2010]
- flavin; Sus scrofa [Hagen 2000, Podschun 1993]
- flavin (4.1 mol FMN per mole of enzyme); Cupriavidus necator [Schmitt 1996]
- flavin (contains 2 mol FMN and 2 mol FAD per mol of enzyme, tightly associated); Homo sapiens, Sus scrofa [Tuchman 1989, Podschun 1989, Rosenbaum 1998, Rosenbaum 1997]
- flavin (enzyme contains 4 mol of FAD per mol of enzyme); Rattus norvegicus [Shiotani 1981]
- FMN; Sus scrofa, Vuralia turcica [Van Kuilenburg 2005, Tekdal 2017]
- FMN (1 FMN per subunit); Sus scrofa [Schnackerz 2004]
- NAD(P)H; Pseudomonas putida [West 2001]
- NAD+ (less activity than with NADP+, high concentration necessary); Rattus norvegicus [Hallock 1976]
- NADH (less activity than with NADPH, high concentration necessary); Rattus norvegicus [Hallock 1976]
- NADP+; Rattus norvegicus, Bos taurus, Sus scrofa, Cupriavidus necator, Homo sapiens, Mus musculus [Hallock 1976, Fritzson 1960, Grisolia 1957, Shiotani 1981, Podschun 1990, Porter 1991, Schmitt 1996, Porter 1993, Schnackerz 2004, Mattison 2002, van Kuilenburg 2008, Danielyan 2013, Liu 2014]
- NADPH; Rattus norvegicus, Bos taurus, Homo sapiens, Mus musculus, Sus scrofa, Cupriavidus necator, Ovis aries [Traut 1984, Hallock 1976, Fritzson 1960, Grisolia 1957, Shiotani 1981, Tuchman 1989, Klein 1990, Porter 1992, Podschun 1989, Podschun 1990, Porter 1991, Balzarini 2002, Schmitt 1996, Goudgaon 1993, Naguib 1989, Rosenbaum 1998, Lu 1993, Van Kuilenburg 1997, Hagen 2000, Dobritzsch 2002, Porter 1993, Van Kuilenburg 2005, Ogura 2005, Serve 2010, Camadan 2016]
- NADPH (dependent on); Sus scrofa [Lohkamp 2010]
- NADPH (strictly dependent on); Sus scrofa [Podschun 1992, Rosenbaum 1997, Podschun 1993]

Metals and ions:
- Fe2+ (iron-sulfur cluster binding, overview); Sus scrofa [Lohkamp 2010]
- Iron (1 mol of enzyme contains 3 mol of iron); Rattus norvegicus [Shiotani 1981]
- Iron (16 iron atoms per enzyme, wild-type and mutant C671A, [4Fe-4S] clusters); Sus scrofa [Rosenbaum 1998]
- Iron (2 * 2 [4Fe-4S] clusters close in space with 16 atoms of non-heme iron, structure); Sus scrofa [Hagen 2000]
- Iron (2 [4Fe-4S] clusters per subunit with 9.0 mol iron per mol of subunit); Sus scrofa [Rosenbaum 1997]
- Iron (24.5 mol iron per mol of enzyme); Cupriavidus necator [Schmitt 1996]
- Iron (contains 32 iron atoms per 206000 MW protein); Sus scrofa [Podschun 1989]
- Iron (each subunit contains 16 nonheme-irons in 4 [4Fe-4S] clusters); Sus scrofa [Schnackerz 2004]
- Iron (iron atoms are probably present in iron-sulfur centers); Rattus norvegicus, Sus scrofa, Cupriavidus necator [Shiotani 1981, Podschun 1989, Schmitt 1996]

Activators (+):
- allopurinol (cell lines CAL 27, CAL 51, ORL 1, PANC 3); Homo sapiens [Haaz 1996]
- cisplatin (cell line ORL 1); Homo sapiens [Haaz 1996]
- Sulfide; Sus scrofa [Hagen 2000]
- Sulfide (23.4 mol per mol of enzyme); Cupriavidus necator [Schmitt 1996]
- Sulfide (8.0 mol acid-labile sulfide per mol of subunit); Sus scrofa [Rosenbaum 1997]

Inhibitors (-):
- no inhibition or inactivation with 5-nitro-, 5-fluoro-,5-carbamido-, 5-formyl-, 5-acetamido-, 5-hydroxymethyl- or 5-chlorouracil; Bos taurus, Homo sapiens, Mus musculus, Rattus norvegicus [Porter 1992]
- not: thio-NADPH, cyclo-NADPH, deamino-NADPH; Cupriavidus necator [Schmitt 1996]
- (E)-5-[2-bromovinyl-]uracil (50% inhibition at 0.01 mM, no inhibition by free base); Homo sapiens, Mus musculus [Balzarini 2002]
- 1-deazauracil (i.e. 2,6-pyridinediol); Mus musculus [Naguib 1989]
- 2,6-Dihydroxypyridine (competitive vs. uracil); Sus scrofa [Schnackerz 2004]
- 3-aminopyridine ADP; Cupriavidus necator [Schmitt 1996]
- 3-deazauracil (i.e. 2,4-pyridinediol); Mus musculus [Naguib 1989]
- 5,6-Dihydropyrimidine; Sus scrofa [Podschun 1990]
- 5,6-dihydrouracil; Cupriavidus necator, Sus scrofa [Schmitt 1996, Rosenbaum 1997]
- 5,6-dihydrouracil (competitive); Sus scrofa [Podschun 1993]
- 5,6-dioxyuracil (i.e. alloxan); Mus musculus [Naguib 1989]
- 5-(phenylselenenyl)uracil; Mus musculus [Goudgaon 1993]
- 5-(phenylthio)uracil; Mus musculus [Goudgaon 1993]
- 5-benzyloxybenzyluracil; Mus musculus [Naguib 1989]
- 5-benzyluracil; Mus musculus [Naguib 1989]
- 5-Bromouracil; Bos taurus, Homo sapiens, Mus musculus, Rattus norvegicus [Porter 1992]
- 5-bromvinyluracil; Bos taurus, Homo sapiens, Mus musculus, Rattus norvegicus [Porter 1992]
- 5-cyanouracil; Bos taurus, Homo sapiens, Mus musculus, Rattus norvegicus [Porter 1992]
- 5-Diazouracil; Bos taurus, Homo sapiens, Mus musculus, Rattus norvegicus [Porter 1992]
- 5-Ethynyluracil (covalently inactivates DPD by cross-linking with the active-site general acid cysteine in the pyrimidine binding site. This reaction is dependent on the simultaneous binding of 5-ethynyluracil and NADPH. The ternary complex induces DPD to become activated by taking up two electrons from the NADPH. The covalent inactivation of DPD by 5-ethynyluracil occurs concomitantly with this reductive activation with a rate constant of about 0.2 per s. This kinact value is correlated with the rate of reduction of one of the two flavin cofactors and the localization of a mobile loop in the pyrimidine active site); Sus scrofa [Forouzesh 2021]
- 5-Ethynyluracil (inactivation rate is dependent on dithiothreitol content); Bos taurus, Homo sapiens, Mus musculus, Rattus norvegicus [Porter 1992]
- 5-Ethynyluracil (mechanism-based inhibition); Bos taurus [Schnackerz 2004]
- 5-Ethynyluracil (suicide inactivator covalently modifying a cysteinyl residue); Bos taurus [Porter 1993]
- 5-Iodo-uracil (mechanism-based inactivator); Sus scrofa [Schnackerz 2004]
- 5-Iodo-uracil (mechanism-based inhibition); Bos taurus [Schnackerz 2004]
- 5-Iodouracil (dithiothreitol and thymine protect against inactivation); Bos taurus [Porter 1991]
- 5-Iodouracil (inhibition mechanism); Sus scrofa [Dobritzsch 2002]
- 5-nitrobarbituric acid; Mus musculus [Naguib 1989]
- 5-propynyluracil; Bos taurus, Homo sapiens, Mus musculus, Rattus norvegicus [Porter 1992]
- 5-trifluoromethyluracil; Bos taurus, Homo sapiens, Mus musculus, Rattus norvegicus [Porter 1992]
- alpha-2a-interferon (cell lines CAL 27, CAL 33, CAL 51, CAL 7, PANC 3); Homo sapiens [Milano 1994]
- ATP-ribose (competitive); Sus scrofa [Podschun 1993]
- ATP-ribose (dead-end inhibition); Cupriavidus necator, Sus scrofa [Schmitt 1996, Rosenbaum 1997]
- chloramphenicol (2.0fold reduced activity in chloramphenicol-treated cells); Pseudomonas putida [West 2001]
- cisplatin (cell lines CAL 27, CAL 33, CAL 51, PANC 3); Homo sapiens [Haaz 1996]
- dipyridamole; Homo sapiens [Danielyan 2013]
- dipyridamole (cell lines CAL 27, CAL 33, CAL 51, ORL 1, PANC 3, mechanism); Homo sapiens [Haaz 1996]
- escitalopram; Ovis aries [Camadan 2016]
- fluoxetine; Ovis aries [Camadan 2016]
- haloperidol; Ovis aries [Camadan 2016]
- Hydroxyurea (cell lines CAL 27, CAL 33, CAL 51, ORL 1, PANC 3); Homo sapiens [Haaz 1996]
- lidocaine; Ovis aries [Camadan 2016]
- mirtazapine; Ovis aries [Camadan 2016]
- NADP+; Sus scrofa [Rosenbaum 1998]
- NADP+ (competitive versus NADPH); Cupriavidus necator, Sus scrofa, Bos taurus [Schmitt 1996, Rosenbaum 1997, Porter 1993]
- NADPH; Sus scrofa, Cupriavidus necator [Podschun 1990, Schmitt 1996]
- propofol; Ovis aries [Camadan 2016]
- Uracil; Sus scrofa [Podschun 1990]

Ki:
- Ki for ATP-ribose, 3-aminopyridine ADP, and 2,6-dihydrouracil; Cupriavidus necator [Schmitt 1996]
- for 5-ethynyl-, 5-diazo-, 5-cyano-, 5-bromvinyl-, 5-propynyl-, 5-bromo- and 5-trifluoromethyluracil; Mus musculus, Homo sapiens, Rattus norvegicus, Bos taurus [Porter 1992]
- inhibitory reactions between uracil, NADP+ and dihydrouracil; Sus scrofa, Cupriavidus necator [Podschun 1990, Schmitt 1996, Rosenbaum 1997]
- 0.0002 mM for 5-benzyloxybenzyluracil; Mus musculus [Naguib 1989]
- 0.0005 mM for 1-deazauracil; Mus musculus [Naguib 1989]
- 0.001 mM for NADP+; Sus scrofa [Rosenbaum 1998]
- 0.0021 mM for 3-deazauracil; Mus musculus [Naguib 1989]
- 0.0034 mM for 5-benzyluracil; Mus musculus [Naguib 1989]
- 0.0038 mM for 5-nitrobarbituric acid; Mus musculus [Naguib 1989]
- 0.0048 mM for 5-(phenylselenenyl)uracil; Mus musculus [Goudgaon 1993]
- 0.0054 mM for 5-(phenylthio)uracil; Mus musculus [Goudgaon 1993]
- 0.0066 mM for 5,6-dioxyuracil; Mus musculus [Naguib 1989]
- 0.007 mM for NADPH; Cupriavidus necator [Schmitt 1996]
- 0.011 mM for NADP+; Cupriavidus necator [Schmitt 1996]
- 0.15 mM for dihydrouracil; Cupriavidus necator [Schmitt 1996]

IC50:
- 0.00021 mM for propofol (at pH 7.4 and 25°C); Ovis aries [Camadan 2016]
- 0.01324 mM for fluoxetine (at pH 7.4 and 25°C); Ovis aries [Camadan 2016]
- 0.01507 mM for lidocaine (at pH 7.4 and 25°C); Ovis aries [Camadan 2016]
- 0.08665 mM for mirtazapine (at pH 7.4 and 25°C); Ovis aries [Camadan 2016]
- 0.09903 mM for haloperidol (at pH 7.4 and 25°C); Ovis aries [Camadan 2016]
- 1.736 mM for escitalopram (at pH 7.4 and 25°C); Ovis aries [Camadan 2016]

KM:
- pH dependence and kinetics of recombinant wild-type and mutant enzymes, overview; Sus scrofa [Lohkamp 2010]
- 0.00012 mM for NADPH; Bos taurus [Porter 1993]
- 0.00012 mM for Uracil; Bos taurus [Porter 1993]
- 0.0004 mM for NADP+ (in presence of 5,6-dihydrouracil); Bos taurus [Porter 1993]
- 0.00079 mM for thymine (wild-type, anaerobic conditions, pH 7.0, 20°C); Sus scrofa [Beaupre 2020]
- 0.0008 mM for Uracil (cofactor NADPH); Bos taurus [Porter 1993]
- 0.00087 mM for Uracil (wild-type, anaerobic conditions, pH 7.0, 20°C); Sus scrofa [Beaupre 2020]
- 0.001 mM for thymine; Homo sapiens [Tuchman 1989]
- 0.001 mM for Uracil; Sus scrofa [Podschun 1990, Rosenbaum 1997]
- 0.0011 mM for 5-fluorouracil; Sus scrofa [Lu 1993]
- 0.0011 mM for Uracil (pH 7.5, 30°C, recombinant mutant C126A); Sus scrofa [Lohkamp 2010]
- 0.0012 mM for Uracil (pH 7.5, 30°C, recombinant wild-type enzyme); Sus scrofa [Lohkamp 2010]
- 0.0015 mM for Uracil (mutant C671S, aerobic conditions, pH 7.0, 20°C); Sus scrofa [Beaupre 2020]
- 0.0018 mM for 5-fluorouracil; Bos taurus [Lu 1993]
- 0.0018 mM for Uracil; Rattus norvegicus [Traut 1984, Shiotani 1981]
- 0.0023 mM for NADPH (wild-type, anaerobic conditions, pH 7.0, 20°C); Sus scrofa [Beaupre 2020]
- 0.0024 mM for Uracil; Rattus norvegicus [Lu 1993]
- 0.0026 mM for thymine; Rattus norvegicus [Shiotani 1981, Lu 1993]
- 0.0029 mM for NADP+ (in presence of dihydrouracil); Rattus norvegicus [Shiotani 1981]
- 0.0033 mM for 5-fluorouracil; Homo sapiens [Lu 1993]
- 0.0038 mM for NADP+ (in presence of dihydrothymine); Rattus norvegicus [Shiotani 1981]
- 0.0039 mM for Uracil; Bos taurus [Lu 1993]
- 0.004 mM for Uracil; Rattus norvegicus [Fritzson 1960]
- 0.0042 mM for Uracil (pH 7.5, 30°C, recombinant mutant H673Q); Sus scrofa [Lohkamp 2010]
- 0.0046 mM for thymine; Bos taurus [Lu 1993]
- 0.0046 mM for thymine (wild-type, aerobic conditions, pH 7.0, 20°C); Sus scrofa [Beaupre 2020]
- 0.0048 mM for thymine; Homo sapiens [Lu 1993]
- 0.0049 mM for Uracil; Cupriavidus necator, Homo sapiens [Schmitt 1996, Lu 1993]
- 0.0054 mM for NADPH (wild-type, aerobic conditions, pH 7.0, 20°C); Sus scrofa [Beaupre 2020]
- 0.0055 mM for Uracil (mutant C671S, anaerobic conditions, pH 7.0, 20°C); Sus scrofa [Beaupre 2020]
- 0.0057 mM for NADPH (pH 7.5, 30°C, recombinant wild-type enzyme); Sus scrofa [Lohkamp 2010]
- 0.0059 mM for Uracil; Sus scrofa [Lu 1993]
- 0.006 mM for NADPH; Sus scrofa [Rosenbaum 1997]
- 0.0061 mM for NADPH (pH 7.5, 30°C, recombinant mutant C126A); Sus scrofa [Lohkamp 2010]
- 0.0062 mM for NADPH (pH 7.5, 30°C, recombinant mutant H673Q); Sus scrofa [Lohkamp 2010]
- 0.0063 mM for Uracil (wild-type, aerobic conditions, pH 7.0, 20°C); Sus scrofa [Beaupre 2020]
- 0.0066 mM for NADPH (in presence of 2,6-dihydrouracil); Sus scrofa [Rosenbaum 1997]
- 0.0068 mM for NADPH (in presence of uracil); Cupriavidus necator [Schmitt 1996]
- 0.0068 mM for thymine; Sus scrofa [Lu 1993]
- 0.007 mM for NADPH; Sus scrofa [Podschun 1990]
- 0.007 mM for Uracil (pH 7.5, 30°C, recombinant mutant H673N); Sus scrofa [Lohkamp 2010]
- 0.0075 mM for NADPH (pH 7.5, 30°C, recombinant mutant H673N); Sus scrofa [Lohkamp 2010]
- 0.0082 mM for NADPH (in presence of 5-fluorouracil); Sus scrofa [Lu 1993]
- 0.0085 mM for NADPH (in presence of 5-fluorouracil); Bos taurus [Lu 1993]
- 0.0089 mM for 5-fluorouracil; Rattus norvegicus [Lu 1993]
- 0.0089 mM for NADPH (in presence of uracil); Bos taurus [Lu 1993]
- 0.0093 mM for NADPH (mutant C671S, anaerobic conditions, pH 7.0, 20°C); Sus scrofa [Beaupre 2020]
- 0.0096 mM for NADPH (in presence of uracil); Homo sapiens [Lu 1993]
- 0.01 mM for NADPH; Homo sapiens [Tuchman 1989]
- 0.01 mM for NADPH (in presence of 5-fluorouracil); Homo sapiens [Lu 1993]
- 0.011 mM for NADPH (in presence of uracil); Rattus norvegicus [Traut 1984, Shiotani 1981]
- 0.0119 mM for NADPH (in presence of uracil); Sus scrofa [Lu 1993]
- 0.015 mM for NADPH (in presence of thymine); Rattus norvegicus [Shiotani 1981]
- 0.0158 mM for NADPH (in presence of thymine); Homo sapiens [Lu 1993]
- 0.0167 mM for NADPH (in presence of thymine); Sus scrofa [Lu 1993]
- 0.017 mM for NADPH; Rattus norvegicus [Fritzson 1960]
- 0.01746 mM for Uracil (at pH 7.4 and 25°C); Ovis aries [Camadan 2016]
- 0.0188 mM for NADPH (pH 7.5, 30°C, recombinant mutant S670A); Sus scrofa [Lohkamp 2010]
- 0.0206 mM for NADPH (in presence of uracil); Rattus norvegicus [Lu 1993]
- 0.0209 mM for NADPH (in presence of 5-fluorouracil); Rattus norvegicus [Lu 1993]
- 0.02297 mM for NADPH (at pH 7.4 and 25°C); Ovis aries [Camadan 2016]
- 0.023 mM for Uracil (in presence of 2,6-dihydrouracil); Sus scrofa [Rosenbaum 1997]
- 0.0289 mM for NADPH (in presence of thymine); Rattus norvegicus [Lu 1993]
- 0.0366 mM for Uracil (pH 7.5, 30°C, recombinant mutant S670A); Sus scrofa [Lohkamp 2010]
- 0.043 mM for Dihydrothymine; Rattus norvegicus [Shiotani 1981]
- 0.193 mM for dihydrouracil; Rattus norvegicus [Shiotani 1981]
- 0.24 mM for 5,6-dihydrouracil (in presence of NADP+); Bos taurus [Porter 1993]
- 0.6 mM for Dihydrothymine (in presence of dihydrouracil); Rattus norvegicus [Fritzson 1960]
- 2 mM for 5,6-dihydrouracil; Rattus norvegicus [Fritzson 1960]

References:
[Traut 1984] Traut, T.W.; Loechel, S. Pyrimidine catabolism: individual characterization of the three sequential enzymes with a new assay (1984), Biochemistry, 23, 2533-2539.
[Hallock 1976] Hallock, R.O.; Yamada, E.W. Pyrimidine reducing enzymes of rat liver (1976), Can. J. Biochem., 54, 178-184.
[Haaz 1996] Haaz, M.C.; Fischel, J.L.; Formento, P.; Renee, N.; Etienne, M.C.; Milano, G. Impact of different fluorouracil biochemical modulators on cellular dihydropyrimidine dehydrogenase (1996), Cancer Chemother. Pharmacol., 38, 52-58.
[Milano 1994] Milano, G.; Fischel, J.L.; Etienne, M.C.; Renee, N.; Formento, P.; Thyss, A.; Gaspard, M.H.; Thill, L.; Cupissol, D. Inhibition of dihydropyrimidine dehydrogenase by alpha-interferon: Experimental data on human tumor cell lines (1994), Cancer Chemother. Pharmacol., 34, 147-152.
[Fritzson 1960] Fritzson, P. Properties and assay of dihydrouracil dehydrogenase of rat liver (1960), J. Biol. Chem., 235, 719-725.
[Grisolia 1957] Grisolia, S.; Cardoso, S.S. The purification and properties of hydropyrimidine dehydrogenase (1957), Biochim. Biophys. Acta, 25, 430-431.
[Shiotani 1981] Shiotani, T.; Weber, G. Purification and properties of dihydrothymine dehydrogenase from rat liver (1981), J. Biol. Chem., 256, 219-224.
[Tuchman 1989] Tuchman, M.; Roemeling, R.V.; Hrushesky, W.A.M.; Sothern, R.B.; O'Dea, R.F. Dihydropyrimidine dehydrogenase activity in human blood mononuclear cells (1989), Enzyme, 42, 15-24.
[Klein 1990] Klein, C.M.; Haas, H.J. New high-performance liquid chromatographic method for the determination of low activities of dihydropyrimidine dehydrogenase (1990), J. Chromatogr., 529, 431-436.
[Porter 1992] Porter, D.J.T.; Chestnut, W.G.; Merrill, B.M.; Spector, T. Mechanism-based inactivation of dihydropyrimidine dehydrogenase by 5-ethynyluracil (1992), J. Biol. Chem., 267, 5236-5242.
[Podschun 1989] Podschun, B.; Wahler, G.; Schnackerz, K.D. Purification and characterization of dihydropyrimidine dehydrogenase from pig liver (1989), Eur. J. Biochem., 185, 219-224.
[Podschun 1990] Podschun, B.; Cook, P.F.; Schnackerz, K.D. Kinetic mechanism of dihydropyrimidine dehydrogenase from pig liver (1990), J. Biol. Chem., 265, 12966-12972.
[Podschun 1992] Podschun, B. Stereochemistry of NADPH oxidation by dihydropyrimidine dehydrogenase from pig liver (1992), Biochem. Biophys. Res. Commun., 182, 609-616.
[Porter 1991] Porter, D.J.T.; Chestnut, W.G.; Taylor, L.C.E.; Merrill, B.M.; Spector, T. Inactivation of dihydropyrimidine dehydrogenase by 5-iodouracil (1991), J. Biol. Chem., 266, 19988-19994.
[Balzarini 2002] Balzarini, J.; Sienaert, R.; Liekens, S.; Van Kuilenburg, A.; Carangio, A.; Esnouf, R.; De Clercq, E.; McGuigan, C. Lack of susceptibility of bicyclic nucleoside analogs, highly potent inhibitors of varicella-zoster virus, to the catabolic action of thymidine phosphorylase and dihydropyrimidine dehydrogenase (2002), Mol. Pharmacol., 61, 1140-1145.
[Schmitt 1996] Schmitt, U.; Jahnke, K.; Rosenbaum, K.; Cook, P.F.; Schnackerz, K.D. Purification and characterization of dihydropyrimidine dehydrogenase from Alcaligenes eutrophus (1996), Arch. Biochem. Biophys., 332, 175-182.
[Goudgaon 1993] Goudgaon, N.M.; Naguib, F.N.M.; el Kouni, M.H.; Schinazi, R.F. Phenylselenenyl- and phenylthio-substituted pyrimidines as inhibitors of dihydrouracil dehydrogenase and uridine phosphorylase (1993), J. Med. Chem., 36, 4250-4254.
[Naguib 1989] Naguib, F.N.M.; El Kouni, M.H.; Cha, S. Structure-activity relationship of ligands of dihydrouracil dehydrogenase from mouse liver (1989), Biochem. Pharmacol., 38, 1471-1480.
[Rosenbaum 1998] Rosenbaum, K.; Jahnke, K.; Curti, B.; Hagen, W.R.; Schnackerz, K.D.; Vanoni, M.A. Porcine Recombinant Dihydropyrimidine Dehydrogenase: Comparison of the spectroscopic and catalytic properties of the wild-type and C671A mutant enzymes (1998), Biochemistry, 37, 17598-17609.
[Lu 1993] Lu, Z.H.; Zhang, R.; Diasio, R.B. Comparison of dihydropyrimidine dehydrogenase from human, rat, pig and cow liver. Biochemical and immunological properties (1993), Biochem. Pharmacol., 46, 945-952.
[Rosenbaum 1997] Rosenbaum, K.; Schaffrath, B.; Hagen, W.R.; Jahnke, K.; Gonzalez, F.J.; Cook, P.F.; Schnackerz, K.D. Purification, characterization, and kinetics of porcine recombinant dihydropyrimidine dehydrogenase (1997), Protein Expr. Purif., 10, 185-191.
[Van Kuilenburg 1997] Van Kuilenburg, A.B.P.; Van Lenthe, H.; Wanders, R.J.A.; Van Gennip, A.H. Subcellular localization of dihydropyrimidine dehydrogenase (1997), Biol. Chem., 378, 1047-1053.
[Hagen 2000] Hagen, W.R.; Vanoni, M.A.; Rosenbaum, K.; Schnackerz, K.D. On the iron-sulfur clusters in the complex redox enzyme dihydropyrimidine dehydrogenase (2000), Eur. J. Biochem., 267, 3640-3646.
[Dobritzsch 2002] Dobritzsch, D.; Ricagno, S.; Schneider, G.; Schnackerz, K.D.; Lindqvist, Y. Crystal structure of the productive ternary complex of dihydropyrimidine dehydrogenase with NADPH and 5-iodouracil. Implications for mechanism of inhibition and electron transfer (2002), J. Biol. Chem., 277, 13155-13166.
[Porter 1993] Porter, D.J.T.; Spector, T. Dihydropyrimidine dehydrogenase. Kinetic mechanism for reduction of uracil by NADPH (1993), J. Biol. Chem., 268, 19321-19327.
[Podschun 1993] Podschun, B.; Jahnke, K.; Schnackerz, K.D.; Cook, P.F. Acid base catalytic mechanism of the dihydropyrimidine dehydrogenase from pH studies (1993), J. Biol. Chem., 268, 3407-3413.
[Van Kuilenburg 2002] Van Kuilenburg, A.B.P.; Dobritzsch, D.; Meinsma, R.; Haasjes, J.; Waterham, H.R.; Nowaczyk, M.J.M.; Maropoulos, G.D.; Hein, G.; Kalhoff, H.; Kirk, J.M.; Baaske, H.; Aukett, A.; Duley, J.A.; Ward, K.P.; Lindqvist, Y.; Van Gennip, A.H. Novel disease-causing mutations in the dihydropyrimidine dehydrogenase gene interpreted by analysis of the three-dimensional protein structure (2002), Biochem. J., 364, 157-163.
[Schnackerz 2004] Schnackerz, K.D.; Dobritzsch, D.; Lindqvist, Y.; Cook, P.F. Dihydropyrimidine dehydrogenase: a flavoprotein with four iron-sulfur clusters (2004), Biochim. Biophys. Acta, 1701, 61-74.
[Mattison 2002] Mattison, L.K.; Johnson, M.R.; Diasio, R.B. A comparative analysis of translated dihydropyrimidine dehydrogenase cDNA; conservation of functional domains and relevance to genetic polymorphisms (2002), Pharmacogenetics, 12, 133-144.
[Di Paolo 2005] Di Paolo, A.; Danesi, R.; Ciofi, L.; Vannozzi, F.; Bocci, G.; Lastella, M.; Amatori, F.; Martelloni, B.M.; Ibrahim, T.; Amadori, D.; Falcone, A.; Del Tacca, M. Improved analysis of 5-Fluorouracil and 5,6-dihydro-5-Fluorouracil by HPLC with diode array detection for determination of cellular dihydropyrimidine dehydrogenase activity and pharmacokinetic profiling (2005), Ther. Drug Monit., 27, 362-368.
[Van Kuilenburg 2005] Van Kuilenburg, A.B.; Meinsma, R.; Beke, E.; Bobba, B.; Boffi, P.; Enns, G.M.; Witt, D.R.; Dobritzsch, D. Identification of three novel mutations in the dihydropyrimidine dehydrogenase gene associated with altered pre-mRNA splicing or protein function (2005), Biol. Chem., 386, 319-324.
[Ogura 2005] Ogura, K.; Ohnuma, T.; Minamide, Y.; Mizuno, A.; Nishiyama, T.; Nagashima, S.; Kanamaru, M.; Hiratsuka, A.; Watabe, T.; Uematsu, T. Dihydropyrimidine dehydrogenase activity in 150 healthy Japanese volunteers and identification of novel mutations (2005), Clin. Cancer Res., 11, 5104-5111.
[Mattison 2006] Mattison, L.; Fourie, J.; Hirao, Y.; Koga, T.; Desmond, R.A.; King, J.R.; Shimizu, T.; Diasio, R.B. The uracil breath test in the assessment of dihydropyrimidine dehydrogenase activity: pharmacokinetic relationship between expired 13CO2 and plasma [2-13C]dihydrouracil (2006), Clin. Cancer Res., 12, 549-555.
[West 2001] West, T.P. Pyrimidine base catabolism in Pseudomonas putida biotype B (2001), Antonie van Leeuwenhoek, 80, 163-167.
[van Kuilenburg 2008] van Kuilenburg, A.B.; Meijer, J.; Dobritzsch, D.; Lohkamp, B.; Ruitenbeek, W.; Roelofsen, J.; Abeling, N.G.; Duran, M.; Buzing, C. Identification of two novel mutations C79X and R235Q in the dihydropyrimidine dehydrogenase gene in a patient presenting with hematuria (2008), Nucleosides Nucleotides Nucleic Acids, 27, 809-815.
[Tsuchida 2009] Tsuchida, M.; Yamato, Y.; Hashimoto, T.; Shinohara, H.; Umezu, H.; Yoshiya, K.; Koike, T.; Hayashi, J. Expression of 5-fluorouracil-related enzymes in lung cancer: ELISA characterizes enzyme activity and messenger RNA expression (2009), Oncol. Rep., 21, 1037-1043.
[Lohkamp 2010] Lohkamp, B.; Voevodskaya, N.; Lindqvist, Y.; Dobritzsch, D. Insights into the mechanism of dihydropyrimidine dehydrogenase from site-directed mutagenesis targeting the active site loop and redox cofactor coordination (2010), Biochim. Biophys. Acta, 1804, 2198-2206.
[Serve 2010] Serve, K.M.; Darnell, J.L.; Takemoto, J.K.; Davies, N.M.; Black, M.E. Validation of an isocratic HPLC method to detect 2-fluoro-beta-alanine for the analysis of dihydropyrimidine dehydrogenase activity (2010), J. Chromatogr. B, 878, 1889-1892.
[Danielyan 2013] Danielyan, K.E. Dependence of cell survival on correlative activities of xanthine oxidase and dihydopyrimidine dehydrogenase in human brain-derived cell culture (2013), Cent. Nerv. Syst. Agents Med. Chem., 13, 108-113.
[Liu 2014] Liu, X.Q.; Zhuang, M.; Wang, Z.; Huber, R.M. Correlation between dihydropyrimidine dehydrogenase and efficacy and toxicity of fluoropyrimidine drugs (2014), Eur. Rev. Med. Pharmacol. Sci., 18, 2772-2776.
[Camadan 2016] Camadan, Y.; Oezdemir, H.; Gulcin, I. Purification and characterization of dihydropyrimidine dehydrogenase enzyme from sheep liver and determination of the effects of some anaesthetic and antidepressant drugs on the enzyme activity (2016), J. Enzyme Inhib. Med. Chem., 31, 1335-1341.
[Tekdal 2017] Tekdal, D.; Lucas, S.; Cetiner, S. First report about the identification and preliminary analysis of a partial sequence of dihydropyrimidine dehydrogenase (NADP+) in Thermopsis turcica during floral development using degenerate primers (2017), Acta Physiol. Plant., 39, 159 .
[Beaupre 2020] Beaupre, B.A.; Forouzesh, D.C.; Moran, G.R. Transient-state analysis of porcine dihydropyrimidine dehydrogenase reveals reductive activation by NADPH (2020), Biochemistry, 59, 2419-2431 .
[Forouzesh 2021] Forouzesh, D.C.; Beaupre, B.A.; Butrin, A.; Wawrzak, Z.; Liu, D.; Moran, G.R. The interaction of porcine dihydropyrimidine dehydrogenase with the chemotherapy sensitizer 5-ethynyluracil (2021), Biochemistry, 60, 1120-1132 .
[Beaupre 2021] Beaupre, B.A.; Forouzesh, D.C.; Butrin, A.; Liu, D.; Moran, G.R. Perturbing the movement of hydrogens to delineate and assign events in the reductive activation and turnover of porcine dihydropyrimidine dehydrogenase (2021), Biochemistry, 60, 1764-1775 .